Reaction: PMF [side 1] + guanine [side 1] = PMF [side 2] + guanine [side 2]
Mass and charge balanced. Transport between compartments.
Compounds:
- PMF (MNXM01; mnx:PMF), H, charge 1, SMILES [H+]
- guanine (MNXM733114; chebi:16235), C5H5N5O, charge 0, SMILES NC1=NC2=C(N=CN2)C(=O)N1

The same reaction in each source database:
- BiGG: Guanine [cytosol] + H+ [cytosol] = Guanine [periplasm] + H+ [periplasm]
- BiGG: Guanine [cytosol] + H+ [cytosol] = Guanine [extracellular] + H+ [extracellular]
- MetaCyc: guanine [outside] + H+ [outside] => guanine [inside] + H+ [inside]
- ModelSEED: H+ [outside] + Guanine [outside] = H+ [inside] + Guanine [inside]
- VMH: h [extracellular] + Guanine [extracellular] => h [cytosol] + Guanine [cytosol]
- VMH: h [periplasm] + Guanine [periplasm] => h [cytosol] + Guanine [cytosol]

Names: Guanine transport in via proton symport (periplasm); Guanine reversible transport via proton symport; TRANS-RXNBWI-115572.ce.maizeexp.GUANINE_GUANINE; Guanine ion-coupled transport; Purine-cytosine permease FCY2; guanine reversible transport via proton symport; guanine transport in via proton symport; guanine transport in via proton symport (periplasm); GUAt2pp

Source identifiers: BiGG GUAt2pp, BiGG GUAt2r, MetaCyc TRANS-RXN0-578, ModelSEED rxn05203, ModelSEED rxn08681, VMH GUAt2, VMH GUAt2pp, VMH GUAt2r, VMH GUAt2rpp
MetaNetX MNXR191958
